Regulon: NagR regulon
Organism: Clostridium acetobutylicum ATCC 824
Source: RegPrecise 3
Regulator type: Transcription factor
Size: 3 genes in 1 operons
Method: comparative genomics reconstruction; positions are relative to the first gene's start codon
Biological process: N-acetylglucosamine utilization
Regulator family: GntR/Others
Regulator locus tag: CAC0189
Regulog: NagR - Clostridia-1

Regulated operons:
- nagR-nagA-nagB. Site: AAATTGGTATATACAACATG at -80 (score 5.9). Genes: nagR (CAC0189): Transcriptional regulator of N-Acetylglucosamine utilization, GntR family; nagA (CAC0188): N-acetylglucosamine-6-phosphate deacetylase (EC 3.5.1.25); nagB (CAC0187): Glucosamine-6-phosphate deaminase (EC 3.5.99.6).
